DNA mismatch repair protein MSH6
KEGG ortholog K08737
Symbol: MSH6

[Pathways]
Platinum drug resistance (map01524)
Mismatch repair (map03430)
Homologous recombination (map03440)
Pathways in cancer (map05200)
Colorectal cancer (map05210)

[Diseases]
Colorectal cancer (H00020)
Mismatch repair deficiency (H00876)
Hereditary nonpolyposis colorectal cancer (H02565)

[Functional classification]
KEGG Orthology (KO) > Brite Hierarchies > Protein families: genetic information processing > DNA repair and recombination proteins
DNA repair and recombination proteins > Eukaryotic type > SSBR (single strand breaks repair) > MMR (mismatch excision repair) > Mismatch and loop recognition factors

[Genes in model organisms]
Homo sapiens (human): MSH6
Mus musculus (house mouse): Msh6
Drosophila melanogaster (fruit fly): Msh6
Caenorhabditis elegans (nematode): msh-6
Saccharomyces cerevisiae (budding yeast): MSH6
Arabidopsis thaliana (thale cress): MSH7, MSH6
Rattus norvegicus (rat): Msh6
Danio rerio (zebrafish): msh6
Schizosaccharomyces pombe (fission yeast): msh6
Oryza sativa japonica (Japanese rice): 4325353, 4347016

[References]
Yang Q et al. The mismatch DNA repair heterodimer, hMSH2/6, regulates BLM helicase. Oncogene 23:3749-56 (2004) doi:10.1038/sj.onc.1207462
Lee SD et al. Saccharomyces cerevisiae MSH2-MSH3 and MSH2-MSH6 complexes display distinct requirements for DNA binding domain I in mismatch recognition. J Mol Biol 366:53-66 (2007) doi:10.1016/j.jmb.2006.10.099
